Olfr1301 (MGI:MGI:3031135)
Organism: Mus musculus
Type: Gene Ontology causal activity model

Annotated activities:
- Or4k51 acts causally upstream of or within G protein-coupled receptor signaling pathway [sequence alignment: PMID 14611657]
- Or4k51 acts causally upstream of or within sensory perception of smell [sequence alignment: PMID 14611657]
- Or4k51 has olfactory receptor activity [sequence alignment: PMID 14611657]
Other statements:
- Or4k51 (located in membrane) [sequence alignment: PMID 14611657]